Possible Homo sapiens genes, matched automatically to the figure's text: CX3CR1, GLUD1, MTPN, PALD1

Caption: See for definitions of quantitative flux values. Arrows are weighted according to absolute flux magnitudes of CTP-KO cells. The color scale reflects the ratio of each flux in CTP-KO cells relative to CTP-WT cells.
Paper: Quantitative metabolic flux analysis reveals an unconventional pathway of fatty acid synthesis in cancer cells deficient for the mitochondrial citrate transport protein. Lei Jiang, et al. Metab Eng. ;43(Pt B):198-207. PMC5429990, F5
Pathway figure: Quantitative metabolic flux analysis reveals an unconventional pathway of fatty acid synthesis in cancer cells deficient for the mitochondrial citrate transport protein
